Pathway figure: Proposed model for tumor-suppressive effects of ES-CMs
Paper: Embryonic stem cell preconditioned microenvironment suppresses tumorigenic properties in breast cancer. Ningning He, et al. Stem Cell Res Ther. 2016;7:95. PMC4962384, Fig. 8
Possible Homo sapiens genes, matched automatically to the figure's text: MMP9, MMP19, STAT3, MMP13, MMP14, MMP15, MMP16, MMP7, MMP17, MMP10, MMP27, MMP28, MMP23B, MMP1, MMP11, MMP12, MMP2, MMP8, MMP21, MMP3, MMP20, MMP25, MYC, MMP24

Caption: Proposed model for tumor-suppressive effects of ES-CMs. Some factors secreted by ES cells could efficiently suppress Stat3 pathway activation in breast cancer cells. The Stat3 signaling pathway regulates the expression of E-cadherin, Vegf, c-Myc, and Mmp, and is then involved in cancer cell growth, survival, invasion, and migration. MMP matrix metalloproteinase, Stat3 signal transducer and activator of transcription 3, VEGF vascular endothelial growth factor
